Reaction: 1-hydroxy-2-naphthoate,NADH:oxygen oxidoreductase (2-hydroxylating, decarboxylating)
KEGG reaction R05632

[Equation]
1-Hydroxy-2-naphthoate + NADH + H+ + Oxygen <=> Naphthalene-1,2-diol + CO2 + NAD+ + H2O

[Compounds]
- H2O (C00001, H2O)
- NAD+ (C00003, C21H28N7O14P2)
- NADH (C00004, C21H29N7O14P2)
- Oxygen (C00007, O2)
- CO2 (C00011, CO2)
- H+ (C00080, H)
- Naphthalene-1,2-diol (C03012, C10H8O2)
- 1-Hydroxy-2-naphthoate (C03203, C11H8O3)

[Substrate-product pairs]
- NAD+ / NADH (RC00001)
- Naphthalene-1,2-diol / 1-Hydroxy-2-naphthoate (RC00389)

[Pathways]
- Polycyclic aromatic hydrocarbon degradation (map00624)
- Metabolic pathways (map01100)
- Microbial metabolism in diverse environments (map01120)
- Degradation of aromatic compounds (map01220)

[Enzymes]
- salicylate 1-monooxygenase (EC 1.14.13.1)
- 1-hydroxy-2-naphthoate hydroxylase (EC 1.14.13.135)

[Orthologs]
- salicylate hydroxylase (K00480)

[Cross-references]
- RHEA: 31274
